gly-L-gln (cpd29691) in ModelSEED biochemistry

formula C7H13N3O4, charge 0

Formed in:
- H2O [inside] + ATP [inside] + gly-L-gln [outside] => ADP [inside] + Phosphate [inside] + H+ [inside] + gly-L-gln [inside] (rxn30278)
- gly-L-gln [inside] <=> gly-L-gln [outside] (rxn30279)
Consumed in:
- H2O + gly-L-gln <=> Glycine + L-Glutamine (rxn30246)